Organism: Escherichia coli (strain ATCC 8739 / DSM 1576 / NBRC 3972 / NCIMB 8545 / WDCM 00012 / Crooks)

Sub-pathway: D-ribose 5-phosphate from D-ribulose 5-phosphate (non-oxidative stage)
Step 1 of 1: Ribose-5-phosphate isomerase A, gene rpiA (EcolC_0796), UniProt B1IT89, EC 5.3.1.6
  aldehydo-D-ribose 5-phosphate = D-ribulose 5-phosphate [RHEA:14657]
  Function: Catalyzes the reversible conversion of ribose-5-phosphate to ribulose 5-phosphate.
  Evidence for the pathway: by sequence model

Sub-pathway: D-ribulose 5-phosphate from D-glucose 6-phosphate (oxidative stage)
Step 2 of 3: 6-phosphogluconolactonase, gene pgl (EcolC_2895), UniProt B1IXL9, EC 3.1.1.31
  6-phospho-D-glucono-1,5-lactone + H2O = 6-phospho-D-gluconate + H(+) [RHEA:12556]
  Evidence for the pathway: by sequence model

Pathway: pentose phosphate pathway (carbohydrate degradation) in Escherichia coli (strain ATCC 8739 / DSM 1576 / NBRC 3972 / NCIMB 8545 / WDCM 00012 / Crooks).
